Oxoglutarate dehydrogenase complex

Organism: Homo sapiens
Cofactors: Thiamine pyrophosphate, Lipoamide, 2 FAD

Subunits
Probable 2-oxoglutarate dehydrogenase E1 component DHKTD1, mitochondrial (DHTKD1, UniProt Q96HY7), EC 1.2.4.2. The 2-oxoglutarate dehydrogenase complex catalyzes the overall conversion of 2-oxoglutarate to succinyl-CoA and CO(2). It contains multiple copies of three enzymatic components: 2-oxoglutarate dehydrogenase (E1), dihydrolipoamide succinyltransferase (E2) and lipoamide dehydrogenase (E3) (By similarity).
Dihydrolipoyllysine-residue succinyltransferase component of 2-oxoglutarate dehydrogenase complex, mitochondrial (DLST, UniProt P36957), EC 2.3.1.61. The 2-oxoglutarate dehydrogenase complex catalyzes the overall conversion of 2-oxoglutarate to succinyl-CoA and CO(2). It contains multiple copies of 3 enzymatic components: 2-oxoglutarate dehydrogenase (E1), dihydrolipoamide succinyltransferase (E2) and lipoamide dehydrogenase (E3).
Dihydrolipoyl dehydrogenase, mitochondrial (DLD, UniProt P09622), 2 copies, EC 1.8.1.4. Lipoamide dehydrogenase is a component of the glycine cleavage system as well as of the alpha-ketoacid dehydrogenase complexes. Involved in the hyperactivation of spermatazoa during capacitation and in the spermatazoal acrosome reaction.

Reactions catalysed
Oxoglutaric acid + NAD + Coenzyme A => Succinyl-CoA + NADH + Hydrogen Ion + Carbon dioxide